One subsystem of Recon3D flux-consistent model, a genome-scale metabolic model of Homo sapiens, version 3.01: 1 reaction and 1 gene.

1. Dihydrolipoyl Dehydrogenase, EC 1.8.1.4
   H+ + NADH + Lipoate <-> NAD+ + Dihydrolipoamide  (cytosol)
   Genes: DLD

Subsystem: Lipoate metabolism